Type: natural product

Targets:
- protein phosphatase 1 catalytic subunit alpha [PPP1CA] (inhibitor, inhibition; pIC50 7.2; human; PMID 11814804)
- protein phosphatase 2 catalytic subunit alpha [PPP2CA] (inhibitor, inhibition; pIC50 9.0; human; PMID 11814804)

Ligand: okadaic acid